superpathway of L-methionine biosynthesis (transsulfuration)

14 reactions in ModelSEED biochemistry, ordered through shared intermediates.

1. L-Aspartate:2-oxoglutarate aminotransferase (rxn00260): 2-Oxoglutarate + L-Aspartate <=> L-Glutamate + Oxaloacetate. EC 2.6.1.1; dG'0 1.1 +/- 0.1 kcal/mol (openTECR)
2. ATP:L-aspartate 4-phosphotransferase (rxn00337): ATP + L-Aspartate <=> ADP + 4-Phospho-L-aspartate. EC 2.7.2.4; dG'0 4.6 +/- 0.0 kcal/mol (openTECR)
3. L-Aspartate-4-semialdehyde:NADP+ oxidoreductase (phosphorylating) (rxn01643): NADP + Phosphate + L-Aspartate4-semialdehyde <=> NADPH + H+ + 4-Phospho-L-aspartate. EC 1.2.1.11; dG'0 -2.1 +/- 1.0 kcal/mol (openTECR)
4. L-Homoserine:NAD+ oxidoreductase (rxn01301): NAD + L-Homoserine <=> NADH + H+ + L-Aspartate4-semialdehyde. EC 1.1.1.3; dG'0 2.8 +/- 0.0 kcal/mol (openTECR)
5. L-homoserine:NADP+ oxidoreductase (rxn01302): NADP + L-Homoserine <=> NADPH + H+ + L-Aspartate4-semialdehyde. EC 1.1.1.3; dG'0 3.6 +/- 1.1 kcal/mol (openTECR)
6. Succinyl-CoA:L-homoserine O-succinyltransferase (rxn01304): Succinyl-CoA + L-Homoserine => CoA + O-Succinyl-L-homoserine. EC 2.3.1.46
7. O-Succinyl-L-homoserine succinate-lyase (adding cysteine) (rxn15395): L-Cysteine + O-Succinyl-L-homoserine => Succinate + H+ + L-Cystathionine. EC 2.5.1.48, 4.2.99.9
8. unnamed reaction (rxn42332): L-Cystathionine <=> Homocysteine + Dehydroalanine
9. 5-Methyltetrahydrofolate:L-homocysteine S-methyltransferase (rxn00693): Homocysteine + 5-Methyltetrahydrofolate => L-Methionine + Tetrahydrofolate. EC 2.1.1.13
10. homoserine dehydrogenase (rxn19904): L-Homoserine + NAD-P-OR-NOP <=> H+ + L-Aspartate4-semialdehyde + NADH-P-OR-NOP. EC 1.1.1.3
11. unnamed reaction (rxn44493): NH3 + Pyruvate => H2O + 2-iminopropanoate
12. unnamed reaction (rxn41492): Dehydroalanine <=> 2-iminopropanoate. dG'0 0.0 +/- 0.0 kcal/mol (eQuilibrator)
13. tetrahydropteroyltriglutamate methyltransferase (rxn19900): Homocysteine + 5-Methyltetrahydropteroyltri-L-glutamate => L-Methionine + tetrahydropteroyl tri-L-glutamate. EC 2.1.1.14
14. unnamed reaction (rxn45139): Homocysteine + 5-METHYL-THF-GLU-N <=> L-Methionine + THF-GLU-N. EC 2.1.1.13

Classes: L-methionine De Novo Biosynthesis; L-methionine Biosynthesis; Proteinogenic Amino Acid Biosynthesis; Amino Acid Biosynthesis

Contained in: superpathway of L-lysine, L-threonine and L-methionine biosynthesis I; aspartate superpathway

Contains: L-aspartate biosynthesis; L-aspartate degradation I; L-homoserine biosynthesis; L-methionine biosynthesis I; superpathway of L-homoserine and L-methionine biosynthesis